A glycan

Properties:
- Composition: (FucNAc)1 (Glc)1 (Man)3 (*)2

Name of this glycan: (FucNAc)1 (Glc)1 (Man)3 (*)2
KEGG glycan G11824

Cross-references:
- GlyTouCan: G21094FS
- JCGGDB: JCGG-STR026834

References:
- Moule AL et al. Structure of the O-specific polysaccharide from Enterobacter cloacae strain N.C.T.C. 11579 (serogroup O10). Carbohydr Res 186:287-93 (1989) PMID:2472202
